MNXR178637: TRANS-RXN-10.cp

Reaction: PMF [side 1] + alpha-L-arabinopyanose [side 1] = PMF [side 2] + alpha-L-arabinopyanose [side 2]
Mass and charge balanced. Transport between compartments.

The same reaction in each source database:
- ModelSEED rxn29024 (TRANS-RXN-10.cp): H+ [outside] + alpha-L-arabinopyranose [outside] = H+ [inside] + alpha-L-arabinopyranose [inside]
- ModelSEED rxn29545 (TRANS-RXNAVI-26524.ce.brachyexp.ARABINOSE_ARABINOSE; TRANS-RXN-10.cp): H+ [outside] + alpha-L-arabinopyranose [outside] = H+ [inside] + alpha-L-arabinopyranose [inside]
